Zymosterol (cpd03221) in ModelSEED biochemistry

formula C27H44O, charge 0, mass 384.0; SMILES CC(C)=CCC[C@@H](C)[C@H]1CC[C@H]2C3=C(CC[C@]12C)[C@@]1(C)CC[C@H](O)C[C@@H]1CC3; InChIKey CGSJXLIKVBJVRY-XTGBIJOFSA-N

Synonyms: 5alpha-Cholesta-8,24-dien-3beta-ol; delta8, 24-cholestadien-3beta-ol; delta8,24-Cholestadien-3beta-ol; zymostrol

KEGG C05437; MetaCyc ZYMOSTEROL; ChEBI 18252; BiGG zymst

Formed in:
- Cycloartenol <=> Zymosterol + Propene (rxn02672)
- S-Adenosyl-homocysteine + H+ + Fecosterol => S-Adenosyl-L-methionine + Zymosterol (rxn03063, EC 2.1.1.41)
- Cycloartenol <=> Zymosterol (rxn06477)
- 4-methylzymosterol <=> Zymosterol (rxn07327)
- NADPH + Zymostenol => NADP + 3 H+ + Zymosterol (rxn07329, EC 1.3.1.72)
- NADPH + H+ + zymosterol intermediate 2 <=> NADP + Zymosterol (rxn09623)
- Zymosterol [outside] <=> Zymosterol [inside] (rxn09649)
- H2O + 0.01 zymosterol ester, yeast-specific <=> H+ + 0.02 Palmitate + 0.03 ocdca + 0.01 Zymosterol + 0.015 Myristic acid + 0.655 hexadecenoate + 0.01 hexacosanoate + 0.27 octadecenoate (rxn13417)
- NADPH + H+ + 5alpha-cholesta-8,24-dien-3-one <=> NADP + Zymosterol (rxn26965, EC 1.1.1.270)
- NADPH + 2 O2 + 2 H+ + 4-methylzymosterol => 2 H2O + NADP + Formate + Zymosterol (rxn34585)
Consumed in:
- NADPH + H+ + Zymosterol => NADP + Zymostenol (rxn03007, EC 1.3.1.72)
- 2 CO2 + Zymosterol => 6 NADPH + 6 O2 + 6 H+ (rxn03190, EC 1.1.1.170, 1.1.1.270)
- Zymosterol <=> 5alpha-Cholesta-7,24-dien-3beta-ol (rxn03281, EC 5.3.3.5)
- O2 + S-Adenosyl-L-methionine + Zymosterol => 2 H2O + S-Adenosyl-homocysteine + H+ + 5,7,22,24(28)-Ergostatetraenol (rxn09619)
- 0.005603 Ergosterol + 3.2e-05 Lanosterol + 0.000114 Fecosterol + 1.5e-05 Zymosterol + 0.000125 5,7,22,24(28)-Ergostatetraenol + 0.000373 ps_BS + 0.000697 Phosphatidylethanolamine + 0.002884 Lecithin + 0.000781 Triglyceride + 0.001531 1-Phosphatidyl-myo-inositol + 9.6e-05 Episterol + 5.6e-05 4,4-dimethylzymosterol + 0.000812 ergosterol-ester + 6.6e-05 inositol-mannose-P-inositol-P-D-ceramide + 0.000351 inositol-mannose-P-inositol-P-P-ceramide + 0.000206 acyl-acid <=> lipids (rxn12877)
- 0.005155 Ergosterol + 7.4e-05 Lanosterol + 6.8e-05 Fecosterol + 1.5e-05 Zymosterol + 0.000167 5,7,22,24(28)-Ergostatetraenol + 0.000302 ps_BS + 8.3e-05 Phosphatidylethanolamine + 0.00166 Lecithin + 0.003618 Triglyceride + 0.001656 1-Phosphatidyl-myo-inositol + 6.2e-05 Episterol + 4.6e-05 4,4-dimethylzymosterol + 0.004632 ergosterol-ester + 9e-06 inositol-mannose-P-inositol-P-D-ceramide + 7.5e-05 inositol-mannose-P-inositol-P-P-ceramide + 0.000723 acyl-acid <=> lipids (rxn13038)
- 0.02 Palmitoyl-CoA + 0.03 strcoa + 0.015 Myristoyl-CoA + 0.01 Zymosterol + 0.655 Hexadecenoyl-CoA + 0.01 Hexacosanoyl-CoA + 0.27 Octadecenoyl-CoA <=> CoA + 0.935 H+ + 0.01 zymosterol ester, yeast-specific (rxn13416)
- NADP + Zymosterol <=> NADPH + H+ + 26,27-dehydrozymosterol (rxn47861)
- Zymosterol + an acyl-CoA <=> CoA + zymosterol ester (rxn51396)